# BCDX2 complex

Organism: Homo sapiens

## Subunits
DNA repair protein RAD51 homolog 3 (RAD51C, UniProt O43502). Essential for the homologous recombination (HR) pathway of DNA repair. Involved in the homologous recombination repair (HRR) pathway of double-stranded DNA breaks arising during DNA replication or induced by DNA-damaging agents. Part of the RAD21 paralog protein complexes BCDX2 and CX3 which act at different stages of the BRCA1-BRCA2-dependent HR pathway. Upon DNA damage, BCDX2 seems to act downstream of BRCA2 recruitment and upstream of RAD51 recruitment; CX3 seems to act downstream of RAD51 recruitment; both complexes bind predominantly to the intersection of the four duplex arms of the Holliday junction (HJ) and to junction of replication forks. The BCDX2 complex was originally reported to bind single-stranded DNA, single-stranded gaps in duplex DNA and specifically to nicks in duplex DNA. The BCDX2 subcomplex RAD51B:RAD51C exhibits single-stranded DNA-dependent ATPase activity suggesting an involvement in early stages of the HR pathway. Involved in RAD51 foci formation in response to DNA damage suggesting an involvement in early stages of HR probably in the invasion step. Has an early function in DNA repair in facilitating phosphorylation of the checkpoint kinase CHEK2 and thereby transduction of the damage signal, leading to cell cycle arrest and HR activation. Participates in branch migration and HJ resolution and thus is important for processing HR intermediates late in the DNA repair process; the function may be linked to the CX3 complex. Part of a PALB2-scaffolded HR complex containing BRCA2 and which is thought to play a role in DNA repair by HR. Protects RAD51 from ubiquitin-mediated degradation that is enhanced following DNA damage. Plays a role in regulating mitochondrial DNA copy number under conditions of oxidative stress in the presence of RAD51 and XRCC3. Contributes to DNA cross-link resistance, sister chromatid cohesion and genomic stability. Involved in maintaining centrosome number in mitosis.
DNA repair protein RAD51 homolog 2 (RAD51B, UniProt O15315). Involved in the homologous recombination repair (HRR) pathway of double-stranded DNA breaks arising during DNA replication or induced by DNA-damaging agents. May promote the assembly of presynaptic RAD51 nucleoprotein filaments. Binds single-stranded DNA and double-stranded DNA and has DNA-dependent ATPase activity. Part of the RAD21 paralog protein complex BCDX2 which acts in the BRCA1-BRCA2-dependent HR pathway. Upon DNA damage, BCDX2 acts downstream of BRCA2 recruitment and upstream of RAD51 recruitment. BCDX2 binds predominantly to the intersection of the four duplex arms of the Holliday junction and to junction of replication forks. The BCDX2 complex was originally reported to bind single-stranded DNA, single-stranded gaps in duplex DNA and specifically to nicks in duplex DNA. The BCDX2 subcomplex RAD51B:RAD51C exhibits single-stranded DNA-dependent ATPase activity suggesting an involvement in early stages of the HR pathway.
DNA repair protein RAD51 homolog 4 (RAD51D, UniProt O75771). Involved in the homologous recombination repair (HRR) pathway of double-stranded DNA breaks arising during DNA replication or induced by DNA-damaging agents. Bind to single-stranded DNA (ssDNA) and has DNA-dependent ATPase activity. Part of the Rad21 paralog protein complex BCDX2 which acts in the BRCA1-BRCA2-dependent HR pathway. Upon DNA damage, BCDX2 acts downstream of BRCA2 recruitment and upstream of RAD51 recruitment. BCDX2 binds predominantly to the intersection of the four duplex arms of the Holliday junction and to junction of replication forks. The BCDX2 complex was originally reported to bind single-stranded DNA, single-stranded gaps in duplex DNA and specifically to nicks in duplex DNA. Involved in telomere maintenance. The BCDX2 subcomplex XRCC2:RAD51D can stimulate Holliday junction resolution by BLM.
DNA repair protein XRCC2 (XRCC2, UniProt O43543). Involved in the homologous recombination repair (HRR) pathway of double-stranded DNA, thought to repair chromosomal fragmentation, translocations and deletions. Part of the Rad21 paralog protein complex BCDX2 which acts in the BRCA1-BRCA2-dependent HR pathway. Upon DNA damage, BCDX2 acts downstream of BRCA2 recruitment and upstream of RAD51 recruitment. BCDX2 binds predominantly to the intersection of the four duplex arms of the Holliday junction and to junction of replication forks. The BCDX2 complex was originally reported to bind single-stranded DNA, single-stranded gaps in duplex DNA and specifically to nicks in duplex DNA.